Klippel-Trenaunay-Weber syndrome
KEGG disease H01788
Category: Congenital malformation

Klippel-Trenaunay-Weber syndrome is a rare congenital syndrome, consisting of vascular malformation of blood and lymph vessels. This disease is characterized by a classic triad of cutaneous hemangiomas, varicose veins, and bone or soft tissue hypertrophy causing limb asymmetry. Clinical presentation may vary from being asymptomatic to developing potentially life-threatening complications, such as deep vein thrombosis (DVT), pulmonary embolism (PE), and recurrent bleeding. Most cases arise from sporadic mutations in one or more genes involved in early embryonic angiogenesis.

Classification:
Human diseases in ICD-11 classification > 20 Developmental anomalies > Multiple developmental anomalies or syndromes > LD26  Syndromes with limb anomalies as a major feature

Cross-references:
ICD-11: LD26.60
MeSH: D007715
OMIM: 149000

References:
Bhat L et al. Klippel-Trenaunay-Weber Syndrome with Kasabach-Merritt Coagulopathy and Hydronephrosis. Indian Pediatr 52:987-8 (2015) doi:10.1007/s13312-015-0760-5
Ricks CB et al. Klippel-Trenaunay syndrome and cavernous malformations. BMJ Case Rep 2014:bcr2014207486 (2014) doi:10.1136/bcr-2014-207486
Oduber CE et al. Venous thromboembolism and prothrombotic parameters in Klippel-Trenaunay syndrome. Neth J Med 71:246-52 (2013)
